Biosynthesis of leupeptin A, leupeptin B, leupeptin D, leupeptin C in Xenorhabdus bovienii SS-2004

Organism: Xenorhabdus bovienii SS-2004 (NCBI taxon 406818)
Biosynthetic class: other
Locus: FN667741.1, positions 588227-594000. Evidence linking the locus to the compound: Heterologous expression
Annotation: completeness complete, quality questionable.

This pathway is non-NRP, using separate AMP-dependent ligases to form amide bonds, with a reductase to form aldehyde.

Compounds
- leupeptin A: C20H38N6O4, 427.5695 Da; SMILES CC(C)C[C@@H](C(=O)N[C@@H](CC(C)C)C(=O)NC(CCCN=C(N)N)C=O)NC(=O)C; bioactivity: inhibitor; structure evidence: Mass spectrometry; MS/MS; database ids npatlas:NPA017329
- leupeptin B: C23H35N3O5, 434.5565 Da; SMILES O=CC(CC1=CC=C(O)C=C1)NC([C@H](CC(C)C)NC([C@H](CC(C)C)NC(C)=O)=O)=O; bioactivity: inhibitor; structure evidence: NMR; Mass spectrometry; Chemical derivatisation
- leupeptin D: C19H35N3O4S, 402.5735 Da; SMILES O=CC(CCSC)NC([C@H](CC(C)C)NC([C@H](CC(C)C)NC(C)=O)=O)=O; structure evidence: Mass spectrometry; Chemical derivatisation
- leupeptin C: C23H35N3O4, 418.5575 Da; SMILES O=CC(CC1=CC=CC=C1)NC([C@H](CC(C)C)NC([C@H](CC(C)C)NC(C)=O)=O)=O; bioactivity: inhibitor; structure evidence: NMR; Mass spectrometry; Chemical derivatisation; Total synthesis

Genes, in cluster order
- leupD (XBJ1_0572, CBJ79716.1): acetylation. mutant: reduced production level of acetyl-leu
- leupC (XBJ1_0573, CBJ79717.1): activate carboxylate with ATP and ligate second amino acid. mutant: no production of ac-leu-leu and other dipeptides
- leupB (XBJ1_0574, CBJ79718.1): ligate third amino acid, reduce CoA thioester to aldehyde. predicted role: biosynthetic, additional; amp-binding domain accepting arginine, tyrosine, phenylalanine, methionine, valine (Structure-based inference [PMID 32609431]); mutant: no leupeptic acid produced; domain order AMP-binding; EC 1.2.1.50
- leupA (XBJ1_0575, CBJ79719.1): activate carboxylate with CoA. mutant: accumulation of leupeptic acid, no leupeptin production; EC 6.2.1.19

References: doi:10.1002/anie.202005506, PMID 32609431